A drug

## Properties
* Formula: C21H23ClFNO2
* Exact mass: 375.1401
* Mol weight: 375.86

## Efficacy
* Antipsychotic, Antidyskinetic, Neuroleptic, Dopamine D2 receptor antagonist

## Diseases
* Tourette’s disorder

## Targets
* DRD2

## Pathways of the targets
* Neuroactive ligand-receptor interaction (hsa04080)
* Dopaminergic synapse (hsa04728)

## Metabolism
* Enzyme: CYP2D6, CYP3A4

## Class
* Neuropsychiatric agent
* DG01478  Dopamine antagonist
* DG01474  Dopamine D2-receptor antagonist
* DG03200  Antipsychotic agent
* DG01940  Butyrophenone derivative
* Metabolizing enzyme substrate
* DG01644  CYP2D6 substrate
* DG01633  CYP3A/CYP3A4 substrate
* DG02913  CYP3A4 substrate

Name of this drug: Haloperidol (JP18/USP/INN)
KEGG drug D00136
Also called: Haldol (TN)

## Products
* HALOPERIDOL (Advagen Pharma), HALOPERIDOL (American Health Packaging), HALOPERIDOL (American Health Packaging), HALOPERIDOL (American Health Packaging), HALOPERIDOL (Amici Pharmaceuticals), HALOPERIDOL (Aurobindo Pharma Limited), HALOPERIDOL (Bryant Ranch Prepack), HALOPERIDOL (Bryant Ranch Prepack), HALOPERIDOL (Bryant Ranch Prepack), HALOPERIDOL (Bryant Ranch Prepack), HALOPERIDOL (Bryant Ranch Prepack), HALOPERIDOL (Bryant Ranch Prepack), HALOPERIDOL (Bryant Ranch Prepack), HALOPERIDOL (Bryant Ranch Prepack), HALOPERIDOL (Bryant Ranch Prepack), HALOPERIDOL (Bryant Ranch Prepack), HALOPERIDOL (Bryant Ranch Prepack), HALOPERIDOL (Bryant Ranch Prepack), HALOPERIDOL (Bryant Ranch Prepack), HALOPERIDOL (Bryant Ranch Prepack), HALOPERIDOL (Bryant Ranch Prepack), HALOPERIDOL (Bryant Ranch Prepack), HALOPERIDOL (Bryant Ranch Prepack), HALOPERIDOL (Bryant Ranch Prepack), HALOPERIDOL (Bryant Ranch Prepack), HALOPERIDOL (Bryant Ranch Prepack), HALOPERIDOL (Burel Pharmaceuticals), HALOPERIDOL (Burel Pharmaceuticals), HALOPERIDOL (Cardinal Health 107), HALOPERIDOL (Cardinal Health 107), HALOPERIDOL (Coupler LLC), HALOPERIDOL (Coupler LLC), HALOPERIDOL (Coupler LLC), HALOPERIDOL (Coupler LLC), HALOPERIDOL (Coupler LLC), HALOPERIDOL (Coupler LLC), HALOPERIDOL (Creekwood Pharmaceuticals LLC), HALOPERIDOL (Innogenix), HALOPERIDOL (Lifestar Pharma LLC), HALOPERIDOL (Major Pharmaceuticals), HALOPERIDOL (Major Pharmaceuticals), HALOPERIDOL (Major Pharmaceuticals), HALOPERIDOL (Marlex Pharmaceuticals), HALOPERIDOL (Method Pharmaceuticals), HALOPERIDOL (Mylan Institutional), HALOPERIDOL (Mylan Pharmaceuticals), HALOPERIDOL (NCS HealthCare of KY), HALOPERIDOL (Novadoz Pharmaceuticals LLC), HALOPERIDOL (REMEDYREPACK), HALOPERIDOL (REMEDYREPACK), HALOPERIDOL (REMEDYREPACK), HALOPERIDOL (REMEDYREPACK), HALOPERIDOL (REMEDYREPACK), HALOPERIDOL (REMEDYREPACK), HALOPERIDOL (REMEDYREPACK), HALOPERIDOL (REMEDYREPACK), HALOPERIDOL (REMEDYREPACK), HALOPERIDOL (REMEDYREPACK), HALOPERIDOL (Upsher-Smith Laboratories), HALOPERIDOL (Zydus Lifesciences Limited), HALOPERIDOL (Zydus Pharmaceuticals USA)

## Classification
* Anatomical Therapeutic Chemical (ATC) classification > N NERVOUS SYSTEM > N05 PSYCHOLEPTICS > N05A ANTIPSYCHOTICS > N05AD Butyrophenone derivatives > N05AD01 Haloperidol
* USP drug classification > Antipsychotics > 1st Generation/Typical > Haloperidol
* Therapeutic category of drugs in Japan > 1  Agents affecting nervous system and sensory organs > 11  Agents affecting central nervous system > 117  Psychotropics > 1179  Others
* Drug groups > Neuropsychiatric agent > DG01478  Dopamine antagonist > DG01474  Dopamine D2-receptor antagonist > DG00885  Haloperidol
* Drug groups > Neuropsychiatric agent > DG03200  Antipsychotic agent > DG01940  Butyrophenone derivative > DG00885  Haloperidol
* Drug groups > Metabolizing enzyme substrate > DG01644  CYP2D6 substrate > DG00885  Haloperidol
* Drug groups > Metabolizing enzyme substrate > DG01633  CYP3A/CYP3A4 substrate > DG02913  CYP3A4 substrate > DG00885  Haloperidol
* Target-based classification of drugs > G Protein-coupled receptors > Rhodopsin family > Dopamine > DRD2
* Drugs listed in the Japanese Pharmacopoeia > Chemicals
* Drug metabolizing enzymes and transporters [br08309.html] > Drug metabolizing enzymes
* Prodrugs [br08324.html]

## Comment
* Butyrophenone derivative
* Same as: C01814
* Therapeutic category: 1179
* ATC code: N05AD01
* Chemical structure group: DG00885
* Product (DG00885): D00136<JP/US> D01898<JP/US> D08035<US>

## Cross-references
* CAS: 52-86-8
* PubChem: 7847204
* ChEBI: 5613
* PDB-CCD: GMJ[PDBj]
* LigandBox: D00136
* NIKKAJI: J1.365J J31.369F
